Kinase: Pak3 (p21 (RAC1) activated kinase 3)
Species: Mus musculus
Database: PhosphoSitePlus kinase-substrate dataset
Notation: residue and position, then seven residues on each side, with modifiable residues in lower case

Substrates (3):
- Cttn (cortactin): S113 skLSKHCsQVDsVrG in HS1_rep (in vitro); S282 VQSERQDsSAVGFDy in HS1_rep (in vitro); S150 GKTEKHAsQkDysSG in HS1_rep (in vitro)
- Pak3 (p21 (RAC1) activated kinase 3): S154 VNNQKYMsFTSGDKs (in vivo, human kinase)
- Myo6 (myosin VI): T405 TAGGTKGtVIkVPLk in Myosin_head (in vitro, rat kinase)
